Curated chemical-gene interactions, Comparative Toxicogenomics Database
Organism: Homo sapiens

The compound results in decreased activity of protein:
- KCNH2 (PMID 17460149)

Compound: 1,3-ditolylguanidine (MeSH C050232)
